Pathway figure: Therapeutic Metabolic Reprograming Using microRNAs: From Cancer to HIV Infection
Paper: Therapeutic Metabolic Reprograming Using microRNAs: From Cancer to HIV Infection. Mark S. Gibson, et al. Genes (Basel). 2022 Feb;13(2):273. PMC8872267, F1
Candidate Homo sapiens genes, from OCR of the figure and alias matching: MIR143, HIF1A, LDHA
Candidate Mus musculus genes, from OCR of the figure and alias matching: Mir143, Hif1a, Hk, Ldha

Caption: Regulation of glucose metabolism by miRNAs in quiescent versus proliferative cells. The figure depicts the main alternative energy metabolism pathways in human cells, with their relative usage in normal quiescent cells (A) and cancer and highly proliferative cells (B) represented by different levels of transparency. Known regulatory miRNAs, their direct mRNA targets (HK, LDHA and HIF1α), and certain indirect miRNA regulatory interactions with other miRNAs or pathway reactions are represented, with letter size distinguishing their abundance. Pointing arrowheads represent stimulatory interactions, while blocking arrows represent inhibitory interactions. Pathway and metabolite labels highlighted in bold and thickened lines denote their predominance in each setting.
